Ortholog: spore germination protein
KEGG ortholog K06310
Symbol: yndD

[Functional classification]
- KEGG Orthology (KO) > Not Included in Pathway or Brite > Unclassified: signaling and cellular processes > Cell growth

[Genes in model organisms]
- Bacillus subtilis subsp. subtilis 168: yndD

[References]
- Paidhungat M and Setlow P. Role of ger proteins in nutrient and nonnutrient triggering of spore germination in Bacillus subtilis. J Bacteriol 182:2513-9 (2000) PMID:10762253
